MNXR198751: ethylenediaminetetraacetate monooxygenase

Reaction: 2 FMNH2 + EDTA + 2 O2 = 2 FMN + ethylenediaminediacetate + 3 H(+) + 2 glyoxylate + 2 H2O
Mass and charge balanced.
Compounds:
- FMNH2 (MNXM1107623; chebi:57618), C17H21N4O9P, charge -2, SMILES CC1=C(C)C=C2C(=C1)NC1=C(NC(=O)NC1=O)N2C[C@H](O)[C@H](O)[C@H](O)COP(=O)([O-])[O-]
- EDTA (MNXM155656; chebi:64755), C10H14N2O8, charge -2, SMILES O=C([O-])C[NH+](CC[NH+](CC(=O)[O-])CC(=O)[O-])CC(=O)[O-]
- O2 (MNXM735438; chebi:15379), O2, charge 0, SMILES O=O
- FMN (MNXM1364148; chebi:58210), C17H18N4O9P, charge -3, SMILES CC1=C(C)C=C2C(=C1)N=C1C(=O)[N-]C(=O)N=C1N2C[C@H](O)[C@H](O)[C@H](O)COP(=O)([O-])[O-]
- ethylenediaminediacetate (MNXM162471; chebi:131922), C6H11N2O4, charge -1, SMILES O=C([O-])CNCC[NH2+]CC(=O)[O-]
- H(+) (MNXM1; mnx:PROTON), H, charge 1, SMILES [H+]
- glyoxylate (MNXM69; chebi:36655), C2HO3, charge -1, SMILES O=CC(=O)[O-]
- H2O (WATER; mnx:WATER), H2O, charge 0, SMILES [H]O[H]
EC numbers: 1.14.14.33 (ethylenediaminetetraacetate monooxygenase)

The same reaction in each source database:
- MetaCyc RXN-17509: EDTA + 2 FMNH2 + 2 dioxygen => ethylenediamine-N,N'-diacetate + 2 glyoxylate + 2 FMN + 2 H2O + 2 H+
- Rhea 40987: EDTA + 2 FMNH2 + 2 O2 = ethylenediaminediacetate + 2 FMN + 2 glyoxylate + 2 H2O + 3 H(+)
